Porphyrin and chlorophyll metabolism in an unnamed organism
Subsystem of iRhto1108C (BioModels MODEL2408140001), a genome-scale metabolic model of an unnamed organism. It holds 14 reactions and 13 genes.
The model assigns no subsystems; reactions are grouped by the KEGG pathway of their KEGG reaction, so a group may be only a fragment of its pathway.

- L-glycine + H+ + succinyl-CoA => 5-aminolevulinate + CO2 + CoA in the mitochondrion. 5-aminolevulinate synthase (EC 2.3.1.37), encoded by HEM1 [rt0309]. KEGG R00830.
- ATP + L-glutamate + tRNA(Glu), cytoplasmic => AMP + Glu-tRNA(Glu) + diphosphate in the cytoplasm. glutamyl-tRNA synthetase (EC 6.1.1.17), encoded by GUS1 [rt2385]. KEGG R05578.
- ATP + L-glutamate + tRNA(Glu), cytoplasmic => AMP + Glu-tRNA(Glu) + diphosphate in the mitochondrion. glutamyl-tRNA synthetase (EC 6.1.1.17), encoded by MSE1 [rt6197]. KEGG R05578.
- 2 5-aminolevulinate => 2 H2O + H+ + porphobilinogen in the cytoplasm. porphobilinogen synthase (EC 4.2.1.24), encoded by HEM2 [rt5026]. KEGG R00036.
- H2O + 4 porphobilinogen => preuroporphyrinogen + 4 ammonium in the cytoplasm. hydroxymethylbilane synthase (EC 2.5.1.61), encoded by HEM3 [rt6350]. KEGG R00084.
- preuroporphyrinogen => H2O + uroporphyrinogen III in the cytoplasm. uroporphyrinogen-III synthase (EC 4.2.1.75), encoded by HEM4 [rt2147]. KEGG R03165.
- 4 H+ + uroporphyrinogen III => 4 CO2 + coproporphyrinogen III in the cytoplasm. uroporphyrinogen decarboxylase (uroporphyrinogen III) (EC 4.1.1.37), encoded by HEM12 [rt5811]. KEGG R03197.
- coproporphyrinogen III + 2 H+ + oxygen => 2 CO2 + 2 H2O + protoporphyrinogen in the cytoplasm. coproporphyrinogen oxidase (O2 required) (EC 1.3.3.3), encoded by HEM13 [rt5829]. KEGG R03220.
- 2 S-adenosyl-L-methionine + uroporphyrinogen III => 2 S-adenosyl-L-homocysteine + precorrin-2 + H+ in the cytoplasm. uroporphyrinogen methyltransferase (EC 2.1.1.107), encoded by MET1 [rt2682]. KEGG R03194.
- precorrin-2 + NAD => 2 H+ + NADH + sirohydrochlorin in the cytoplasm. sirohydrochlorin dehydrogenase (EC 1.3.1.76), encoded by MET8 [rt5201]. KEGG R03947.
- iron + sirohydrochlorin => 2 H+ + siroheme in the cytoplasm. sirohydrochlorin ferrochetalase (EC 1.3.1.76), encoded by MET8 [rt5201]. KEGG R02864.
- 3 oxygen + 2 protoporphyrinogen => 6 H2O + 2 protoporphyrin in the mitochondrion. protoporphyrinogen oxidase (EC 1.3.3.4), encoded by HEM14 [rt3499]. KEGG R03222.
- iron + protoporphyrin => 2 H+ + ferroheme b in the mitochondrion. ferrochelatase (EC 4.99.1.1), encoded by YPK9 [rt7907]. KEGG R00310.
- farnesyl diphosphate + H2O + ferroheme b => heme o + diphosphate in the mitochondrion. Heme O synthase (EC 2.5.1.141), encoded by COX10 [rt2735]. KEGG R07411.